Glycerol 2-phosphate (cpd01908) in ModelSEED biochemistry

formula C3H7O6P, charge -2, mass 171.0; SMILES O=P([O-])([O-])OC(CO)CO; InChIKey DHCLVCXQIBBOPH-UHFFFAOYSA-L

Synonyms: 1,3-dihydroxypropan-2-yl phosphate; 2-(phosphonatooxy)propane-1,3-diol; 2-glycerophosphate; b-glycerol-phosphate; beta-Glycerophosphoric acid; beta-glycerol-phosphate; beta-glycerophosphate; glycerol 2-phosphate dianion

KEGG C02979; MetaCyc CPD-536; ChEBI 58083; BiGG glyc2p

Formed in:
- Glycerol 2-phosphate [inside] <=> Glycerol 2-phosphate [outside] (rxn08640)
- 2 H+ [inside] + Glycerol 2-phosphate [inside] => Carbamoylphosphate [outside] + 2 Glycerol 2-phosphate [outside] (rxn12518)
- H+ [outside] + Glycerol 2-phosphate [outside] <=> H+ [inside] + Glycerol 2-phosphate [inside] (rxn12610)
- ATP + Glycerol <=> ADP + H+ + Glycerol 2-phosphate (rxn22068, EC 2.7.1.-)
- H2O [inside] + ATP [inside] + Glycerol 2-phosphate [outside] => ADP [inside] + Phosphate [inside] + H+ [inside] + Glycerol 2-phosphate [inside] (rxn29217)
Consumed in:
- H2O + Glycerol 2-phosphate => Phosphate + Glycerol (rxn00766, EC 3.1.3.19)
- CTP + H+ + Glycerol 2-phosphate <=> PPi + CDP-2-glycerol (rxn22069, EC 2.7.7.-)